Relations of Homo sapiens GSTA2 in HumanCyc, through Pathway Commons
Pathway Commons derived these pairs by rule from the database's reactions. Any PMIDs belong to those reactions, and may not test the pair.

GSTA2 catalyses a step that follows the step catalysed by ESD [PMID 4436331, 8431482]; ETHE1 [PMID 8431482, 19136963, 23144459]; GSR [PMID 923580, 947404, 1569062, 4448168, 6989049, 8182750 and 25 more]; GSS [PMID 6989049, 7646467, 8182750, 8203914, 8331657, 8431482 and 22 more]; HAGH [PMID 8431482]; N6AMT1 [PMID 8431482, 21193388]; TRMT112 [PMID 8431482, 21193388]; TST [PMID 8431482, 25225291].